Organism: Clostridioides difficile (strain 630) (Peptoclostridium difficile)

Sub-pathway: S-adenosyl-L-methionine from L-methionine
Step 1 of 1: S-adenosylmethionine synthase, gene metK (CD630_01300), UniProt Q18CL7, EC 2.5.1.6
  L-methionine + ATP + H2O = S-adenosyl-L-methionine + phosphate + diphosphate [RHEA:21080]
  Cofactors: Mg(2+), K(+)
  Location: Cytoplasm
  Evidence for the pathway: by sequence model

Pathway: S-adenosyl-L-methionine biosynthesis (amino-acid biosynthesis) in Clostridioides difficile (strain 630) (Peptoclostridium difficile).
